Organisms with evidence: Streptomyces clavuligerus
Source: MetaCyc
The source copy stores no step order; order and directions below are inferred from shared metabolites.

Steps:
1. an HlmE non-ribosomal peptide synthetase + L-cysteine + ATP => an L-cysteinyl-[HlmE non-ribosomal peptide synthetase] + AMP + diphosphate (EC 6.3.2.-)
   enzyme: holomycin non-ribosomal peptide synthase [Streptomyces clavuligerus], encoded by hlmE (E2PZ83)
   follows step 5
2. an L-cysteinyl-[HlmE non-ribosomal peptide synthetase] + an oxidized unknown electron carrier => a (2E)-2-amino-3-sulfanylprop-2-enoyl-[HlmE non-ribosomal peptide synthetase] + a reduced unknown electron carrier
   enzyme: L-cysteinyl-[NRPS] dehydrogenase [Streptomyces clavuligerus], encoded by hlmB (E2PZ80)
3. a (2E)-2-amino-3-sulfanylprop-2-enoyl-[HlmE non-ribosomal peptide synthetase] + L-cysteine + an oxidized unknown electron carrier + ATP => a (2E)-2-[(2E)-2-azanidyl-3-sulfanylprop-2-enamido]-3-[HlmE non-ribosomal peptide synthetase] + a reduced unknown electron carrier + AMP + diphosphate + H+ (EC 6.3.2.-)
   enzyme: 2-azanidyl-3-sulfanylprop-2-enamido]-3-[NRPS] synthase [Streptomyces clavuligerus], encoded by hlmL (B5GVK2)
4. a (2E)-2-[(2E)-2-azanidyl-3-sulfanylprop-2-enamido]-3-[HlmE non-ribosomal peptide synthetase] => 4-amino-2-(methanethioyl)-5-oxo-3-sulfanylpyrrolidine-2-carboxyl-[HlmE non-ribosomal peptide synthetase]
   enzyme: holomycin non-ribosomal peptide synthase [Streptomyces clavuligerus], encoded by hlmE (E2PZ83)
5. 4-amino-2-(methanethioyl)-5-oxo-3-sulfanylpyrrolidine-2-carboxyl-[HlmE non-ribosomal peptide synthetase] + H2O => 4-amino-2-(methanethioyl)-5-oxo-3-sulfanylpyrrolidine-2-carboxylate + an HlmE non-ribosomal peptide synthetase + H+ (EC 3.1.2.-)
   enzyme: 4-amino-2-(methanethioyl)-5-oxo-3-sulfanylpyrrolidine-2-carboxyl-[NRPS] thioesterase [Streptomyces clavuligerus], encoded by hlmC (B5GVJ3)
6. 4-amino-2-(methanethioyl)-5-oxo-3-sulfanylpyrrolidine-2-carboxylate + H+ => (5E)-3-amino-4-sulfanyl-5-(sulfanylmethylidene)pyrrolidin-2-one + CO2 (EC 4.1.1.-)
   enzyme: Lantibiotic biosynthesis protein [Streptomyces clavuligerus], encoded by hlmF (B5GVJ6)
7. (5E)-3-amino-4-sulfanyl-5-(sulfanylmethylidene)pyrrolidin-2-one + an oxidized unknown electron carrier => (5E)-3-imino-4-sulfanyl-5-(sulfanylmethylidene)pyrrolidin-2-one + H+ + a reduced unknown electron carrier (EC 1.4.99.-)
   enzyme: (5E)-3-amino-4-sulfanyl-5-(sulfanylmethylidene)pyrrolidin-2-one dehydrogenase [Streptomyces clavuligerus], encoded by hlmD (E2PZ82)
8. (5E)-3-imino-4-sulfanyl-5-(sulfanylmethylidene)pyrrolidin-2-one <=> dithioholothin (spontaneous)
9. acetyl-CoA + dithioholothin => dithioholomycin + coenzyme A (EC 2.3.1.-)
   enzyme: reduced holothin acetyltranferase [Streptomyces clavuligerus], encoded by hlmA (B5GVJ0)
10. dithioholomycin + oxygen => holomycin + hydrogen peroxide (EC 1.8.3.M1)
   enzyme: holomycin dithiol oxidase [Streptomyces clavuligerus], encoded by hlmI (E2PZ87); cofactors: FAD
11. dithioholothin + oxygen => holothin + hydrogen peroxide (EC 1.8.3.M1)
   enzyme: holothin dithiol oxidase [Streptomyces clavuligerus], encoded by hlmI (E2PZ87); cofactors: FAD
   follows step 8
12. acetyl-CoA + holothin => holomycin + coenzyme A (EC 2.3.1.-)
   enzyme: holothin acetyltranferase [Streptomyces clavuligerus], encoded by hlmA (B5GVJ0)

Genes (8): hlmE, hlmB, hlmL, hlmC, hlmF, hlmD, hlmA, hlmI

The pathway described above is: holomycin biosynthesis

Identifier: PWY-7690
Pathway class: Antibiotic Biosynthesis
Expected taxonomic range: Bacteria
